Relations of Homo sapiens JUNB in Comparative Toxicogenomics Database, through Pathway Commons
Gene-to-gene relations here were derived automatically, often by joining two papers through a shared chemical. They need not mean that one gene acts on the other.

JUNB controls expression of CXCL8; RRM2.
JUNB has its expression controlled by CNR2 [PMID 10821843]; EGF [PMID 24758408]; NAT10 [PMID 35877022]; NOG [PMID 27188386]; TGFB1 [PMID 30165855].
JUNB is affected by (-)-citrinin [PMID 19361540]; 17beta-estradiol [PMID 16029874, 23019147, 24758408, 25210133, 25321415, 30165855 and 2 more]; 2,3,7,8-tetrachlorodibenzodioxine [PMID 8917696, 16985168, 19770486, 20106945, 21632981, 23152189 and 2 more]; 2-(2-amino-3-methoxyphenyl)chromen-4-one [PMID 15666830]; 5-aza-2'-deoxycytidine [PMID 16505122, 17488656, 28458013]; 5-fluorouracil [PMID 16557594]; 9-Methoxycamptothecin [PMID 23369935]; AM-251 [PMID 27936102]; Arsenic [PMID 18039032]; Arsenic Trioxide [PMID 19410645, 20458559, 23883479, 25258189]; Cinobufagin [PMID 35447139]; Copper [PMID 25167922]; Delta(9)-tetrahydrocannabinol [PMID 21955143, 29691375, 32103029]; Enterolactone [PMID 19167446]; Licochalcone B [PMID 33647349]; N(alpha)-methyl-L-tryptophan [PMID 31054353]; N-benzyloxycarbonyl-L-leucyl-L-leucyl-L-leucinal [PMID 17148446]; N-methyl-N'-nitro-N-nitrosoguanidine [PMID 26921499]; Nicotine [PMID 17456735, 18805435]; Resveratrol [PMID 19167446]; SB 203580 [PMID 21303922]; U0126 [PMID 31639410]; Zinc deficiency [PMID 18593933]; acrylamide [PMID 30807115, 32763439]; aflatoxin B1 [PMID 19770486, 20106945, 21641981, 25378103, 28458013, 33354967].
JUNB is affected by all-trans-retinoic acid [PMID 16052510, 24977338, 33167477]; amphetamine [PMID 15814102]; aristolochic acid A [PMID 33212167]; arsenite(3-) [PMID 31646340]; benzo[a]pyrene [PMID 15034205, 21632981, 26238291, 27901495, 32234424]; benzo[a]pyrene diol epoxide I [PMID 19150397, 20382639, 26238291]; beta-naphthoflavone [PMID 32151702]; bisphenol A [PMID 15223131, 35598803]; bortezomib [PMID 37657595]; cadmium atom [PMID 21694771, 31646340, 36602393]; cadmium dichloride [PMID 12634122, 33309878]; caffeine [PMID 35688186]; calcitriol [PMID 14996990, 16002434]; carbamazepine [PMID 25979313]; chromium(6+) [PMID 30690063]; cisplatin [PMID 27392435, 27594783, 33545341]; cobalt dichloride [PMID 19320972]; cocaine [PMID 15814102]; copper(II) sulfate [PMID 19549813]; coumestrol [PMID 19167446]; crocidolite asbestos [PMID 15520183, 18687144]; curcumin [PMID 17148446]; cyclosporin A [PMID 20106945, 21632981, 23958496, 25562108, 27989131]; cylindrospermopsin [PMID 23726867, 24921660]; deguelin [PMID 33512557].
JUNB is affected by deoxynivalenol [PMID 15371230, 15681167, 33309878]; diazinon [PMID 22964155]; dichromium trioxide [PMID 12634122]; dieldrin [PMID 31068361]; dioxygen [PMID 11577072, 26516004]; dorsomorphin [PMID 27188386]; doxorubicin [PMID 29803840]; formaldehyde [PMID 28937961]; fulvestrant [PMID 31646340]; gamma-linolenic acid [PMID 15318936]; geraniol [PMID 27683099]; hydrogen peroxide [PMID 20044591]; indometacin [PMID 16984733]; iron dichloride [PMID 35984750]; isoflavones [PMID 16365062]; lead diacetate [PMID 12634122]; leflunomide [PMID 28988120]; luteolin [PMID 16343431]; mechlorethamine [PMID 31639410]; methylisothiazolinone [PMID 31629900]; methylmercury chloride [PMID 28001369, 31378766]; neurotensin [PMID 17000667]; nickel dichloride [PMID 12426141, 12839937, 17312168]; nickel sulfate [PMID 16166746, 16780908, 18651567, 19131640]; nilotinib [PMID 23883479].
JUNB is affected by obeticholic acid [PMID 27939613]; ochratoxin A [PMID 17316727]; organoselenium compound [PMID 25167922]; ozone [PMID 35430440]; p-chloromercuribenzoic acid [PMID 27188386]; paracetamol [PMID 12958197, 18346771, 21420995, 22230336, 33387578]; perfluorononanoic acid [PMID 32588087]; phenethyl isothiocyanate [PMID 26678675]; phorbol 13-acetate 12-myristate [PMID 1932749, 8631129, 15666830, 15920718, 17148446, 19000923 and 2 more]; potassium chromate [PMID 22714537]; potassium dichromate [PMID 11678601]; quercetin [PMID 21632981, 30152185]; quinomethionate [PMID 15387888]; reactive oxygen species [PMID 25800948]; rotenone [PMID 33512557]; silicon dioxide [PMID 25895662]; sodium arsenite [PMID 11353140, 12016162, 12220541, 12475910, 12634122, 20006635 and 2 more]; sodium dodecyl sulfate [PMID 31734321]; torcetrapib [PMID 23228038]; trichostatin A [PMID 16505122]; urethane [PMID 16289808, 28818685]; valproic acid [PMID 15901671, 23179753, 28001369, 29154799]; zebularine [PMID 16505122].
JUNB is in a complex with FOSL1; IVL; RRM2.